Organism: Bifidobacterium dentium Bd1
Source: RegPrecise 3
Regulator type: Transcription factor
Size: 3 genes in 3 operons
Method: comparative genomics reconstruction; positions are relative to the first gene's start codon

Regulated operons:
- bglT. Site: AGTTACCATATGGTAGTT at -83 (score 5.7). Genes: bglT (BDP_1681): Predicted beta-glucoside permease, MFS family.
- bgrT4. Site: AACTACCATATGGTAACT at -261 (score 5.7). Genes: bgrT4 (BDP_1682): Predicted beta-glucoside specific transcriptional regulator, TetR family.
- bglX2. Site: AACTACCAATTGGTAATT at -55 (score 7). Genes: bglX2 (BDP_1671): Beta-glucosidase (EC 3.2.1.21).

Regulon: BgrT2 regulon
Biological process: Beta-glucosides utilization
Regulator family: TetR
Regulator locus tag: BDP_1672
Regulog: BgrT2 - Bifidobacteriaceae
